Relations of Homo sapiens FKRP in Comparative Toxicogenomics Database, through Pathway Commons
This database curates links between chemicals and genes. Its gene-to-gene pairs are inferred by rule, often only because both genes are linked to the same chemical, so the cited papers may not show a direct effect.

FKRP is affected by 2-methylcholine [PMID 21179406]; 4,4'-sulfonyldiphenol [PMID 31601247]; CGP 52608 [PMID 28238834]; N(alpha)-methyl-L-tryptophan [PMID 31054353]; acrolein [PMID 32699268]; all-trans-retinoic acid [PMID 23724009]; alpha-pinene [PMID 32699268]; atrazine [PMID 22378314]; benzo[a]pyrene [PMID 20106945, 27901495]; bisphenol A [PMID 31601247]; cyclosporin A [PMID 25562108]; doxorubicin [PMID 29803840]; fulvestrant [PMID 31601247]; gallic acid [PMID 34408198]; hydrogen peroxide [PMID 21179406]; iron dichloride [PMID 35984750]; nickel atom [PMID 25583101]; ozone [PMID 32699268]; paracetamol [PMID 22230336, 29067470, 33387578]; sunitinib [PMID 31533062]; valproic acid [PMID 25979313, 29154799]; volatile organic compound [PMID 32699268].
FKRP is in a complex with RORA.